Pathway figure: Cellular compartmentation of iridoid and MIA biosynthesis
Paper: Completion of the seven-step pathway from tabersonine to the anticancer drug precursor vindoline and its assembly in yeast. Yang Qu, et al. Proc Natl Acad Sci U S A. 2015 May 12;112(19):6224-6229. PMC4434687, F5

Caption: Cellular compartmentation of iridoid and MIA biosynthesis. 7DLS, 7-deoxyloganetic acid synthase; 10HGO, 10-hydroxygeraniol oxidoreductase; DL7H, 7-deoxyloganic acid 7-hydroxylase; DLGT, 7-deoxyloganetic acid glucosyltransferase; G10H, geraniol 10-hydroxylase; IS, iridoid synthase; SGD, strictosidine β-glucosidase; SLS, secologanin synthase; STR, strictosidine synthase; TDC, tryptophan decarboxylase.
